MOV10 (Homo sapiens): relations recorded in Comparative Toxicogenomics Database
Pathway Commons computed the links between genes from records about chemicals. Many just mean that two genes share a chemical or a treatment in the cited papers.

MOV10 has its expression controlled by FGF2 [PMID 37664457]; IFNA1 [PMID 20370541]; IFNA13 [PMID 20370541]; NOG [PMID 27188386].
MOV10 is affected by (-)-epigallocatechin 3-gallate [PMID 22079256]; CGP 52608 [PMID 28238834]; FR900359 [PMID 37730182]; acrolein [PMID 32699268, 32845096]; acrylamide [PMID 32763439]; aflatoxin B1 [PMID 27153756, 30157460]; all-trans-retinoic acid [PMID 33167477]; alpha-pinene [PMID 32699268]; aristolochic acid A [PMID 33212167]; benzo[a]pyrene [PMID 30157460]; benzo[e]pyrene [PMID 30157460]; bisphenol A [PMID 31675489, 33376534]; butanal [PMID 26079696]; caffeine [PMID 35688186]; cisplatin [PMID 27392435, 27594783]; cobalt dichloride [PMID 19320972]; copper(II) sulfate [PMID 19549813]; cyclosporin A [PMID 20106945, 25562108]; decabromodiphenyl ether [PMID 31675489]; dorsomorphin [PMID 27188386]; fulvestrant [PMID 31601247]; ivermectin [PMID 32959892]; methapyrilene [PMID 30157460]; ozone [PMID 32699268, 32845096]; pentanal [PMID 26079696].
MOV10 is affected by potassium chromate [PMID 22079256]; ribonucleotide; sunitinib [PMID 31533062]; trichostatin A [PMID 24935251, 26272509, 27188386]; valproic acid [PMID 23179753, 24935251, 25979313, 26272509, 27188386, 28001369 and 1 more]; volatile organic compound [PMID 32699268]; zidovudine [PMID 20370541].
MOV10 is in a complex with RORA.